Organism: Homo sapiens
Source: miRTarBase
Content: experimentally tested microRNA to target interactions; genes are those of the organism named

Weak evidence from HITS-CLIP, PMID 19536157 (20):
- ALDH5A1 (aldehyde dehydrogenase 5 family member A1)
- BLVRA (biliverdin reductase A)
- C1orf210 (chromosome 1 open reading frame 210)
- DKK3 (dickkopf Wnt signaling pathway inhibitor 3)
- DMGDH (dimethylglycine dehydrogenase)
- ERO1A (endoplasmic reticulum oxidoreductase 1 alpha)
- FLYWCH1 (FLYWCH-type zinc finger 1)
- IMP4 (IMP U3 small nucleolar ribonucleoprotein 4)
- KCNJ9 (potassium inwardly rectifying channel subfamily J member 9)
- MOB3A (MOB kinase activator 3A)
- NUDT18 (nudix hydrolase 18)
- NXPH3 (neurexophilin 3)
- PAQR7 (progestin and adipoQ receptor family member 7)
- RNF150 (ring finger protein 150)
- SRF (serum response factor)
- SURF6 (surfeit 6)
- TBC1D13 (TBC1 domain family member 13)
- UCHL3 (ubiquitin C-terminal hydrolase L3)
- VAMP1 (vesicle associated membrane protein 1)
- ZBTB8B (zinc finger and BTB domain containing 8B)

Weak evidence from HITS-CLIP, PMID 23313552 (3):
WDR41, TECPR2, SLC39A1

Weak evidence from HITS-CLIP, PMID 23824327 (54):
ARSL, ZNF621, CISD3, IDE, WDR12, C3orf36, RAD54L2, TIMELESS, PCP4L1, CD84, NFAM1, PRR11, TMEM169, NUP93, OMA1, FAM221B, VTA1, GABPB1, BNIP3L, SLAMF1, TMEM134, POC5, GALNT6, ONECUT3, HNRNPC,
SACK1D, FAXC, DZIP1L, AP1M1, E2F2, TEX9, CYLD, TNRC6B, SLC35B1, LINC00632, NADSYN1, SP110, DYRK1A, PSMB5, ZNF747, WNK1, HM13, BCL9L, LGALS8, ANKRD52, TMEM151B, SYVN1, DDX51, GCNT1, PKHD1,
LRRC55, FBXW8, MAP1B, MAP3K9

Weak evidence from HITS-CLIP, PMID 27418678 (3):
C21orf91 ATXN2 GABPB2

Weak evidence from PAR-CLIP, PMID 20371350 (2):
- PABPC4L (poly(A) binding protein cytoplasmic 4 like)
- SIX4 (SIX homeobox 4)

Weak evidence from PAR-CLIP, PMID 21572407 (3):
ANXA5 F2RL3 MAN2A1

Weak evidence from PAR-CLIP, PMID 22012620 (2):
MAPK14, STARD4

Weak evidence from PAR-CLIP, PMID 22100165 (1):
PIGH

Weak evidence from PAR-CLIP, PMID 23446348 (3):
CCND2, DSTYK, HNRNPA3

Weak evidence from PAR-CLIP, PMID 23592263 (2):
CBX5, ACTR1A

Weak evidence from PAR-CLIP, PMID 26701625 (5):
CENPO, DDX11, GLG1, GLIS2, MIDEAS

Weak evidence from PAR-CLIP, PMID 27292025 (3):
- ABHD18 (abhydrolase domain containing 18)
- RNF39 (ring finger protein 39)
- TBC1D24 (TBC1 domain family member 24)

microRNA: hsa-miR-2682-3p
